EC 3.4.21.108: HtrA2 peptidase (BRENDA) (part 4 of 7)
Reaction: cleavage of non-polar aliphatic amino-acids at the P1 position, with a preference for Val, Ile and Met. At the P2 and P3 positions, Arg is selected most strongly with a secondary preference for other hydrophilic residues

Function (continued):
- physiological function (Omi/HtrA2 interacts with thanatos-associated protein 5 in mammalian cells during apoptosis); Homo sapiens [Balakrishnan 2009]
- physiological function (Omi/HtrA2 is released from mitochondria to the cytosol and is required for annexin A2 cleavage under apoptotic stimuli); Homo sapiens [Wang 2009]
- physiological function (The inhibition of HtrA2 by specific inhibitor UCF-101 or by shRNA reduces lipopolysaccharide-induced brain endothelial cell apoptosis, and results in significant improvement on lipopolysaccharide-induced blood-brain-barrier disruption as well as decreased occludin, claudin-5 and ZO-1 expressions. HtrA2 manipulates endothelial cell apoptosis by shifting into cytosol and inducing X-linked inhibitor of apoptosis protein (XIAP) degradation. UCF-101 administration or HtrA2 shRNA intervention attenuates the degradation of XIAP, poly-ADP-ribose polymerase (PARP), cleavage, and caspase-3 cleavage. UCF-101 partly prevents the mobilization of HtrA2 from the mitochondria to the cytosol after lipopolysaccharide intervention); Homo sapiens [Hu 2019]
- physiological function (cytosolic HtrA2 decreases ubiquitin carboxyl-terminal hydrolase L1 (UCH-L1) protein level and its hydrolase activity through HtrA2-mediated cleavage of UCH-L1 under apoptotic conditions. HtrA2-mediated cleavage of UCH-L1 plays important roles in regulating the fine balance between cell growth and cell death); Mus musculus [Park 2011]
- physiological function (during thermal activation, the PDZ domain changes its position versus the protease domain inside a subunit, including a prominent change affecting the L3 regulatory loop of the protease domain, and also changes its interactions with the protease domain of the adjacent subunit, specifically with its L1* regulatory loop containing the active site serine. The alpha5 helix of PDZ is involved in both, the intra- and intersubunit changes of interactions and seems to play an important role in HtrA2 activation); Homo sapiens [Jarzab 2016]
- physiological function (it is analyzed whether abnormal expression of HtrA2/Omi occurs in amyotrophic lateral sclerosis patients: abnormal accumulations of HtrA2/Omi may occur in several types of motor neuronal inclusions in the anterior horn from sporadic amyotrophic lateral sclerosis and Cu/Zn superoxide dismutase (SOD1)-related familial amyotrophic lateral sclerosis (FALS) cases, and that HtrA2/Omi may be associated with the pathogenesis of both types of amyotrophic lateral sclerosis); Homo sapiens [Kawamoto 2010]
- physiological function (pharmacological inhibition or genetic deletion of enzyme HtrA2/Omi protects from TNF-induced necroptosis. HtrA2/Omi does not cleave ubiquitin C-terminal hydrolase UCH-L1 during TNF-induced necroptosis, but rather induces monoubiquitination indicative for UCH-L1 activation. Correspondingly, pharmacologic or RNA interference-mediated inhibition of UCH-L1 protects from TNF-induced necroptosis); Mus musculus [Sosna 2013]
- physiological function (platelets contain the pro-apoptotic proteins Omi/HtrA2 and Smac/Diablo, as well as their target the X-linked inhibitor of apoptosis XIAP. Omi/HtrA2 and Smac/Diablo are released from mitochondria into the platelet cytosol together with cytochrome c after induction of apoptosis by theCa2+ ionophore A23187 or the BH3 mimetic ABT-737, and to a lesser extent, after platelet stimulation with collagen and thrombin); Homo sapiens [Winkler 2013]
- physiological function (protease HtrA2 restricts the activation of apoptosis-associated speck-like protein containing a caspase-recruitment domain, i.e. ASC, dependent NLRP3 and AIM2 inflammasomes, in a protease activity-dependent manner. Disruption of the protease activity of HtrA2 results in exacerbated NLRP3 and AIM2 inflammasome responses in macrophages ex vivo and systemically in vivo. HtrA2 protease activity regulates autophagy and controls the magnitude and duration of inflammasome signaling by preventing prolonged accumulation of the inflammasome adaptor ASC); Mus musculus [Rodrigue-Gervais 2018]
- physiological function (proteolysis of Wilms' tumor suppressor 1 by HtrA2 causes the removal of WT1 from its binding sites at gene promoters, leading to alterations in gene regulation that enhance apoptosis); Homo sapiens [Hartkamp 2010]
- physiological function (silencing endogenous expression of HtrA2/Omi with siRNA results in aggregated endoplasmic reticulum stress and cell death. The expression level of HtrA2/Omi decreases with endoplasmic reticulum stress induction in 6-hydroxydopamine-treated SH-SY5Y cells); Homo sapiens [Luo 2012]
- physiological function (the HtrA2-mediated Parkin cleavage irreversibly disrupts Parkin-mediated synphilin-1 ubiquitination and autoubiquitination, indicating that HtrA2 may play a critical role in the Parkin-related pathway involved in the ubiquitin proteasome system); Homo sapiens [Park 2009]
- physiological function (the PDZ domain is dispensable for HtrA3 activity); Homo sapiens [Glaza 2015]
- physiological function (the enzyme is involved in the cytoskeletal reorganization that accompanies radiation-induced senescence and the continuous maintenance of proliferation arrest); Homo sapiens [Hammer 2022]
- physiological function (the enzyme plays a crucial role in apoptosis by cleaving inhibitory and anti-apoptotic proteins by translocating from mitochondria to the cytosol); Homo sapiens [Natu 2024]
- physiological function (the enzyme plays a dual role in maintenance of parasite mitochondria under normal conditions, as well as regulation of programmed cell death under cellular stress conditions. The enzyme activity is not essential for parasite survival); Plasmodium falciparum [Singh 2022]
- physiological function (the enzyme plays an essential role in regulating the adipogenesis-associated hair cycle); Mus musculus [Nam 2023]

Expression:
- down-regulated (124 endometrial tissue specimens including 88 cancers and 36 normal endometria are analyzed. HtrA2 protein levels are significantly lower in endometrial cancer cells compared to normal cells); Homo sapiens [Narkiewicz 2009]
- down-regulated (Omi/HtrA2 siRNA decreases the cleavage of annexin A2 lung epithelial adenocarcinoma cell A549 under both serum withdrawal and cisplatin treatment); Homo sapiens [Wang 2009]
- down-regulated (S-nitrosoglutathione treatment significantly decreases mitochondrial Omi/HtrA2 content after 8 h of exposure in endothelial cells); Homo sapiens [Liu 2010]
- down-regulated (ablation of HtrA2 activity using RNAi in the human osteosarcoma U2OS cells prevents the cleavage of Wilms'tumor suppressor protein WT1 under apoptotic conditions); Homo sapiens [Hartkamp 2010]
- down-regulated (after specific HtrA2 downregulation using RNAi, increased cell viability is measured in H2O2-treated ARPE-19 cells); Mus musculus [Ding 2009]
- down-regulated (the expression level of HtrA2/Omi decreases with endoplasmic reticulum stress induction in 6-hydroxydopamine-treated SH-SY5Y cells); Homo sapiens [Luo 2012]
- up-regulated (S-nitrosoglutathione treatment significantly increases cytosolic Omi/HtrA2 content after 8 h of exposure in endothelial cells); Homo sapiens [Liu 2010]

Localisation:
- halo of Lewy bodies from patients with pathologically confirmed idiopathic Parkinson's disease; Homo sapiens [Strauss 2005]
- cytoplasm; Mus musculus, Homo sapiens, Saccharomyces cerevisiae, Mesocricetus auratus [Cilenti 2005, Strauss 2005, Gupta 2004, Trencia 2004, Walter 2006, Martins 2004, Yang 2007, Zurawa-Janicka 2008, Chaganti 2019]
- cytoplasm (HtrA2 released from the mitochondrion to the cytoplasm during apoptosis in response to oxidative stress); Homo sapiens [Hong 2006]
- cytoplasm (HtrA2 relocates to the cytoplasm upon apoptosis); Homo sapiens [Blink 2004]
- cytoplasm (Omi/HtrA2 is principally localized to the cytoplasm); Homo sapiens [Liu 2010]
- cytosol; Homo sapiens, Mus musculus [Seong 2004a, Kim 2008, Park 2006, Chao 2008, Kieper 2010, Park 2011, Vande Walle 2010, Hammer 2022]
- cytosol (H2O2-induced oxidative damage of retinal pigment epithelial cells results in HtrA2/Omi translocation from mitochondria to cytosol, leading to RPE cell apoptosis via a caspase-mediated pathway); Mus musculus [Ding 2009]
- cytosol (N-truncated form is released into the cytosol upon apoptotic stimuli); Homo sapiens [Bogaerts 2008]
- cytosol (Omi/HtrA2 and Smac/Diablo are released from mitochondria into the platelet cytosol together with cytochrome c after induction of apoptosis by theCa2+ ionophore A23187 or the BH3 mimetic ABT-737, and to a lesser extent, after platelet stimulation with collagen and thrombin); Homo sapiens [Winkler 2013]
- cytosol (Omi/HtrA2 relocates from mitochondria to the cytosol in lung adenocarcinoma cell line A549 under serum withdrawal); Homo sapiens [Wang 2009]
- cytosol (focal cerebral ischemia in rats results in Omi/HtrA2 translocation from the mitochondria to the cytosol); Rattus norvegicus [Althaus 2007]
- cytosol (myocardial ischemia/reperfusion results in Omi/HtrA2 translocation from the mitochondria to the cytosol along with cytochrome c); Mus musculus [Liu 2005a]
- cytosol (released into the cytosol during apoptosis); Drosophila melanogaster [Khan 2008]
- cytosol (released into the cytosol upon apoptotic stimuli); Homo sapiens, Drosophila melanogaster [Narkiewicz 2008, Bhuiyan 2009, Han 2008, Yun 2008]
- cytosol (translocation from mitochondria to cytosol); Homo sapiens [Bhuiyan 2008]
- endoplasmic reticulum; Homo sapiens [Faccio 2000]
- membrane; Mammalia [Verhagen 2002]
- mitochondrial intermembrane space; Drosophila melanogaster, Homo sapiens, Mus musculus, Rattus norvegicus [Khan 2008, Bhuiyan 2009, Inagaki 2008, Bogaerts 2008, Yun 2008, Chao 2008]
- mitochondrial membrane; Mus musculus [Moisoi 2009]
- mitochondrion; Homo sapiens, Mammalia, Mus musculus, Rattus norvegicus, Mesocricetus auratus, Drosophila melanogaster, Chlorocebus aethiops, Sus scrofa, Plasmodium falciparum [Hegde 2002, Cilenti 2003, Jones 2003, Cilenti 2005, Sekine 2005, Zhang 2004, Liu 2005a, Hong 2006, Seong 2004a, Gupta 2004, Trencia 2004, Yang 2007, Plun-Favreau 2007, Althaus 2007, Kuninaka 2007, Ma 2007, Zurawa-Janicka 2008, Plun-Favreau 2008, Khan 2008, Tain 2009, Bhuiyan 2009, Inagaki 2008, Bogaerts 2008, Han 2008, Yun 2008]
- mitochondrion; further papers [Ross 2008, McCormick 2008, Krick 2008, Ding 2009, Hartkamp 2010, Kawamoto 2010, Wysocka 2015b, Jarzab 2016, Merski 2017, Hu 2019, Rodrigue-Gervais 2018, Parui 2022, Chaganti 2019, Kummari 2021, Schmelter 2021, Hammer 2022, Singh 2022, Chung 2020]
- mitochondrion (HtrA2 in the intermembrane space of healthy cells, density of mitochondria decreased and showed abnormal forms in knockout mice); Mus musculus [Martins 2004]
- mitochondrion (HtrA2 is a mitochondrial protease); Homo sapiens [Essafi 2010]
- mitochondrion (Omi/HtrA2 and Smac/Diablo are released from mitochondria into the platelet cytosol together with cytochrome c after induction of apoptosis by theCa2+ ionophore A23187 or the BH3 mimetic ABT-737, and to a lesser extent, after platelet stimulation with collagen and thrombin); Homo sapiens [Winkler 2013]
- mitochondrion (S-nitrosoglutathione treatment induces redistribution of Omi/HtrA2 from cytoplasm to mitochondria in endothelial cells); Homo sapiens [Liu 2010]
- mitochondrion (amyloid precursor protein is partly colocalized with HtrA2 in the mitochondria); Homo sapiens [Park 2006]
- mitochondrion (extramitochondrially expressed enzyme induces atypical cell death); Homo sapiens [Suzuki 2001]
- mitochondrion (healthy cell); Homo sapiens [Marabese 2008]
- mitochondrion (immature protein); Penaeus monodon [Suwannaboon 2013]
- mitochondrion (immunostaining and confocal microscopy shows that Omi/HtrA2 is located primarily in the mitochondria of lung adenocarcinoma cell line A549); Homo sapiens [Wang 2009]
- mitochondrion (in response to UV irradiation the enzyme shifts into the cytosol); Mammalia [Verhagen 2002]
- mitochondrion (intermembrane space); Homo sapiens [Suzuki 2004]
- mitochondrion (intermembrane space, HtrA2/Omi is required for mitochondrial homeostasis); Mus musculus, Homo sapiens [Vande Walle 2008]
- mitochondrion (mainly localized); Homo sapiens [Liu 2005b]
- mitochondrion (mature protein is released form the mitochondria into the cytosol during aopotosis); Homo sapiens [Srinivasula 2003]
- mitochondrion (mitochondria also contain processed Omi which, following apoptotic insult, translocates to the cytosol); Homo sapiens [Martins 2002]
- mitochondrion (normally expression of HtrA2, enzyme does not leave the mitochondria upon the TNF-alpha + zVAD-induced cell death in neutrophils); Homo sapiens [Blink 2004]
- mitochondrion (predominant localisation, enlarged mitochondria with disorganized cristae in mutant cells); Homo sapiens [Strauss 2005]
- mitochondrion (predominant presence of Omi); Mus musculus [Cilenti 2005]
- mitochondrion (released into cytosol during apoptosis); Mus musculus [Vaux 2003]
- mitochondrion (released into the cytosol upon apoptotic stimuli); Homo sapiens [Narkiewicz 2008]
- mitochondrion (translocation from mitochondria to cytosol); Homo sapiens [Bhuiyan 2008]
- nucleus; Homo sapiens, Saccharomyces cerevisiae [Gray 2000, Walter 2006, Vande Walle 2008, Kuninaka 2007, Chien 2010]
- nucleus (HtrA2 is also present at low levels in the nucleus); Homo sapiens [Essafi 2010]
- nucleus (following apoptotic stimuli, HtrA2 accumulates in the nucleus); Homo sapiens [Marabese 2008]
- periplasm; Escherichia coli [Vande Walle 2008]

References:
[Vaux 2003] Vaux, D.L.; Silke, J. Mammalian mitochondrial IAP binding proteins (2003), Biochem. Biophys. Res. Commun., 304, 499-504.
[Gray 2000] Gray, C.W.; Ward, R.V.; Karran, E.; Turconi, S.; Rowles, A.; Viglienghi, D.; Southan, C.; Barton, A.; Fantom, K.G.; West, A.; Savopoulos, J.; Hassan, N.J.; Clinkenbeard, H.; Hanning, C.; Amegadzie, B.; Davis, J.B.; Dingwall, C.; Livi, G.P.; Creasy, C.L. Characterization of human HtrA2, a novel serine protease involved in the mammalian cellular stress response (2000), Eur. J. Biochem., 267, 5699-5710.
[Faccio 2000] Faccio, L.; Fusco, C.; Chen, A.; Martinotti, S.; Bonventre, J.V.; Zervos, A.S. Characterization of a novel human serine protease that has extensive homology to bacterial heat shock endoprotease HtrA and is regulated by kidney ischemia (2000), J. Biol. Chem., 275, 2581-2588.
[Hegde 2002] Hegde, R.; Srinivasula, S.M.; Zhang, Z.; Wassell, R.; Mukattash, R.; Cilenti, L.; DuBois, G.; Lazebnik, Y.; Zervos, A.S.; Fernandes-Alnemri, T.; Alnemri, E.S. Identification of Omi/HtrA2 as a mitochondrial apoptotic serine protease that disrupts inhibitor of apoptosis protein-caspase interaction (2002), J. Biol. Chem., 277, 432-438.
[Martins 2002] Martins, L.M.; Iaccarino, I.; Tenev, T.; Gschmeissner, S.; Totty, N.F.; Lemoine, N.R.; Savopoulos, J.; Gray, C.W.; Creasy, C.L.; Dingwall, C.; Downward, J. The serine protease Omi/HtrA2 regulates apoptosis by binding XIAP through a reaper-like motif (2002), J. Biol. Chem., 277, 439-444.
[Verhagen 2002] Verhagen, A.M.; Silke, J.; Ekert, P.G.; Pakusch, M.; Kaufmann, H.; Connolly, L.M.; Day, C.L.; Tikoo, A.; Burke, R.; Wrobel, C.; Moritz, R.L.; Simpson, R.J.; Vaux, D.L. HtrA2 promotes cell death through its serine protease activity and its ability to antagonize inhibitor of apoptosis proteins (2002), J. Biol. Chem., 277, 445-454.
[Cilenti 2003] Cilenti, L.; Lee, Y.; Hess, S.; Srinivasula, S.; Park, K.M.; Junqueira, D.; Davis, H.; Bonventre, J.V.; Alnemri, E.S.; Zervos, A.S. Characterization of a novel and specific inhibitor for the pro-apoptotic protease Omi/HtrA2 (2003), J. Biol. Chem., 278, 11489-11494.
[Srinivasula 2003] Srinivasula, S.M.; Gupta, S.; Datta, P.; Zhang, Z.; Hegde, R.; Cheong, N.; Fernandes-Alnemri, T.; Alnemri, E.S. Inhibitor of apoptosis proteins are substrates for the mitochondrial serine protease Omi/HtrA2 (2003), J. Biol. Chem., 278, 31469-31472.
[Suzuki 2001] Suzuki, Y.; Imai, Y.; Nakayama, H.; Takahashi, K.; Takio, K.; Takahashi, R. A serine protease, HtrA2, is released from the mitochondria and interacts with XIAP, inducing cell death (2001), Mol. Cell, 8, 613-621.
[Jones 2003] Jones, J.M.; Datta, P.; Srinivasula, S.M.; Ji, W.; Gupta, S.; Zhang, Z.; Davies, E.; Hajnoczky, G.; Saunders, T.L.; Van Keuren, M.L.; Fernandes-Alnemri, T.; Meisler, M.H.; Alnemri, E.S. Loss of Omi mitochondrial protease activity causes the neuromuscular disorder of mnd2 mutant mice (2003), Nature, 425, 721-727.
[Cilenti 2005] Cilenti, L.; Kyrizis, G.A.; Soundarapandian, M.M.; Stratico, V.; Yerkes, A.; Park, K.M.; Sheridan, A.M.; Alnemri, E.S.; Bonventre, J.V.; Zervos, A.S. Omi/HtrA2 protease mediates cisplatin-induced cell death in renal cells (2005), Am. J. Physiol. Renal Physiol., 288, F371-F379.
[Sekine 2005] Sekine, K.; Hao, Y.; Suzuki, Y.; Takahashi, R.; Tsuruo, T.; Naito, M. HtrA2 cleaves Apollon and induces cell death by IAP-binding motif in Apollon-deficient cells (2005), Biochem. Biophys. Res. Commun., 330, 279-285.
[Zhang 2004] Zhang, X.; Chang, Z Temperature dependent protease activity and structural properties of human HtrA2 protease (2004), Biochemistry (Moscow), 69, 687-692.
[Suzuki 2004] Suzuki, Y.; Takahashi-Niki, K.; Akagi, T.; Hashikawa, T.; Takahashi, R. Mitochondrial protease Omi/HtrA2 enhances caspase activation through multiple pathways (2004), Cell Death Differ., 11, 208-216.
[Blink 2004] Blink, E.; Maianski, N.A.; Alnemri, E.S.; Zervos, A.S.; Roos, D.; Kuijpers, T.W. Intramitochondrial serine protease activity of Omi/HtrA2 is required for caspase-independent cell death of human neutrophils (2004), Cell Death Differ., 11, 937-939.
[Liu 2005a] Liu, H.R.; Gao, E.; Hu, A.; Tao, L.; Qu, Y.; Most, P.; Koch, W.J.; Christopher, T.A.; Lopez, B.L.; Alnemri, E.S.; Zervos, A.S.; Ma, X.L. Role of Omi/HtrA2 in apoptotic cell death after myocardial ischemia and reperfusion (2005), Circulation, 111, 90-96.
[Hong 2006] Hong, S.K.; Cha, M.K.; Kim, I.H. Specific protein interaction of human Pag with Omi/HtrA2 and the activation of the protease activity of Omi/HtrA2 (2006), Free Radic. Biol. Med., 40, 275-284.
[Strauss 2005] Strauss, K.M.; Martins, L.M.; Plun-Favreau, H.; Marx, F.P.; Kautzmann, S.; Berg, D.; Gasser, T.; Wszolek, Z.; Mueller, T.; Bornemann, A.; Wolburg, H.; Downward, J.; Riess, O.; Schulz, J.B.; Krueger, R. Loss of function mutations in the gene encoding Omi/HtrA2 in Parkinson's disease (2005), Hum. Mol. Genet., 14, 2099-2111.
[Seong 2004a] Seong, Y.M.; Choi, J.Y.; Park, H.J.; Kim, K.J.; Ahn, S.G.; Seong, G.H.; Kim, I.K.; Kang, S.; Rhim, H. Autocatalytic processing of HtrA2/Omi is essential for induction of caspase-dependent cell death through antagonizing XIAP (2004), J. Biol. Chem., 279, 37588-37596.
[Gupta 2004] Gupta, S.; Singh, R.; Datta, P.; Zhang, Z.; Orr, C.; Lu, Z.; Dubois, G.; Zervos, A.S.; Meisler, M.H.; Srinivasula, S.M.; Fernandes-Alnemri, T.; Alnemri, E.S. The C-terminal tail of presenelin regulates Omi/HtrA2 protease activity (2004), J. Biol. Chem., 279, 45844-45854.
[Trencia 2004] Trencia, A.; Fiory, F.; Maitan, M.A.; Vito, P.; Barbagallo, A.P.; Perfetti, A.; Miele, C.; Ungaro, P.; Oriente, F.; Cilenti, L.; Zervos, A.S.; Formisano, P.; Beguinot, F. Omi/HtrA2 promotes cell death by binding and degrading the anti-apoptotic protein ped/pea-15 (2004), J. Biol. Chem., 279, 46566-46572.
[Walter 2006] Walter, D.; Wissing, S.; Madeo, F.; Fahrenkrog, B. The inhibitor-of-apoptosis protein Bir1p protects against apoptosis in S. cerevisiae and is a substrate for the yeast homologue of Omi/HtrA2 (2006), J. Cell Sci., 119, 1843-1851.
[Liu 2005b] Liu, M.L.; Liu, M.J.; Kim, J.M.; Kim, H.J.; Kim, J.H.; Hong, S.T. HtrA2 interacts with A beta peptide but does not directly alter its production or degradation (2005), Mol. Cell, 20, 83-89.
[Martins 2004] Martins, L.M.; Morrison, A.; Klupsch, K.; Fedele, V.; Moisoi, N.; Teismann, P.; Abuin, A.; Grau, E.; Geppert, M.; Livi, G.P.; Creasy, C.L.; Martin, A.; Hargreaves, I.; Heales, S.J.; Okada, H.; Brandner, S.; Schulz, J.B.; Mak, T.; Downward, J. Neuroprotective role of the Reaper-related serine protease HtrA2/Omi revealed by targeted deletion in mice (2004), Mol. Cell. Biol., 24, 9848-9862.
[Kim 2008] Kim, G.Y.; Nam, M.K.; Kim, S.S.; Kim, H.Y.; Lee, S.K.; Rhim, H. A simple and rapid strategy for the molecular cloning and monitoring of mouse HtrA2 serine protease (2008), Biotechnol. Lett., 30, 397-403.
[Vande Walle 2008] Vande Walle, L.; Lamkanfi, M.; Vandenabeele, P. The mitochondrial serine protease HtrA2/Omi: an overview (2008), Cell Death Differ., 15, 453-460.
[Park 2006] Park, H.J.; Kim, S.S.; Seong, Y.M.; Kim, K.H.; Goo, H.G.; Yoon, E.J.; Min, d.o..S.; Kang, S.; Rhim, H. Beta-amyloid precursor protein is a direct cleavage target of HtrA2 serine protease. Implications for the physiological function of HtrA2 in the mitochondria (2006), J. Biol. Chem., 281, 34277-34287.
[Yang 2007] Yang, L.; Sun, M.; Sun, X.M.; Cheng, G.Z.; Nicosia, S.V.; Cheng, J.Q. Akt attenuation of the serine protease activity of HtrA2/Omi through phosphorylation of serine 212 (2007), J. Biol. Chem., 282, 10981-10987.
[Plun-Favreau 2007] Plun-Favreau, H.; Klupsch, K.; Moisoi, N.; Gandhi, S.; Kjaer, S.; Frith, D.; Harvey, K.; Deas, E.; Harvey, R.J.; McDonald, N.; Wood, N.W.; Martins, L.M.; Downward, J. The mitochondrial protease HtrA2 is regulated by Parkinsons disease-associated kinase PINK1 (2007), Nat. Cell Biol., 9, 1243-1252.
[Althaus 2007] Althaus, J.; Siegelin, M.D.; Dehghani, F.; Cilenti, L.; Zervos, A.S.; Rami, A. The serine protease Omi/HtrA2 is involved in XIAP cleavage and in neuronal cell death following focal cerebral ischemia/reperfusion (2007), Neurochem. Int., 50, 172-180.
[Kuninaka 2007] Kuninaka, S.; Iida, S.I.; Hara, T.; Nomura, M.; Naoe, H.; Morisaki, T.; Nitta, M.; Arima, Y.; Mimori, T.; Yonehara, S.; Saya, H. Serine protease Omi/HtrA2 targets WARTS kinase to control cell proliferation (2007), Oncogene, 26, 2395-2406.
[Ma 2007] Ma, X.; Kalakonda, S.; Srinivasula, S.M.; Reddy, S.P.; Platanias, L.C.; Kalvakolanu, D.V. GRIM-19 associates with the serine protease HtrA2 for promoting cell death (2007), Oncogene, 26, 4842-4849.
[Zurawa-Janicka 2008] Zurawa-Janicka, D.; Kobiela, J.; Stefaniak, T.; Wozniak, A.; Narkiewicz, J.; Wozniak, M.; Limon, J.; Lipinska, B. Changes in expression of serine proteases HtrA1 and HtrA2 during estrogen-induced oxidative stress and nephrocarcinogenesis in male Syrian hamster (2008), Acta Biochim. Pol., 55, 9-19.
[Plun-Favreau 2008] Plun-Favreau, H.; Gandhi, S.; Wood-Kaczmar, A.; Deas, E.; Yao, Z.; Wood, N.W. What have PINK1 and HtrA2 genes told us about the role of mitochondria in Parkinsons disease? (2008), Ann. N. Y. Acad. Sci., 1147, 30-36.
[Bhuiyan 2008] Bhuiyan, M.S.; Fukunaga, K. Activation of HtrA2, a mitochondrial serine protease mediates apoptosis: current knowledge on HtrA2 mediated myocardial ischemia/reperfusion injury (2008), Cardiovasc. ther., 26, 224-232.
[Khan 2008] Khan, F.S.; Fujioka, M.; Datta, P.; Fernandes-Alnemri, T.; Jaynes, J.B.; Alnemri, E.S. The interaction of DIAP1 with dOmi/HtrA2 regulates cell death in Drosophila (2008), Cell Death Differ., 15, 1073-1083.
[Marabese 2008] Marabese, M.; Mazzoletti, M.; Vikhanskaya, F.; Broggini, M. HtrA2 enhances the apoptotic functions of p73 on bax (2008), Cell Death Differ., 15, 849-858.
[Tain 2009] Tain, L.S.; Chowdhury, R.B.; Tao, R.N.; Plun-Favreau, H.; Moisoi, N.; Martins, L.M.; Downward, J.; Whitworth, A.J.; Tapon, N. Drosophila HtrA2 is dispensable for apoptosis but acts downstream of PINK1 independently from Parkin (2009), Cell Death Differ., 16, 1118-1125.
[Moisoi 2009] Moisoi, N.; Klupsch, K.; Fedele, V.; East, P.; Sharma, S.; Renton, A.; Plun-Favreau, H.; Edwards, R.E.; Teismann, P.; Esposti, M.D.; Morrison, A.D.; Wood, N.W.; Downward, J.; Martins, L.M. Mitochondrial dysfunction triggered by loss of HtrA2 results in the activation of a brain-specific transcriptional stress response (2009), Cell Death Differ., 16, 449-464.
[Narkiewicz 2008] Narkiewicz, J.; Klasa-Mazurkiewicz, D.; Zurawa-Janicka, D.; Skorko-Glonek, J.; Emerich, J.; Lipinska, B. Changes in mRNA and protein levels of human HtrA1, HtrA2 and HtrA3 in ovarian cancer (2008), Clin. Biochem., 41, 561-569.
[Bhuiyan 2009] Bhuiyan, M.S.; Fukunaga, K. Mitochondrial serine protease HtrA2/Omi as a potential therapeutic target (2009), Curr. Drug Targets, 10, 372-383.
[Inagaki 2008] Inagaki, R.; Tagawa, K.; Qi, M.L.; Enokido, Y.; Ito, H.; Tamura, T.; Shimizu, S.; Oyanagi, K.; Arai, N.; Kanazawa, I.; Wanker, E.E.; Okazawa, H. Omi /HtrA2 is relevant to the selective vulnerability of striatal neurons in Huntingtons disease (2008), Eur. J. Neurosci., 28, 30-40.
[Bogaerts 2008] Bogaerts, V.; Nuytemans, K.; Reumers, J.; Pals, P.; Engelborghs, S.; Pickut, B.; Corsmit, E.; Peeters, K.; Schymkowitz, J.; De Deyn, P.P.; Cras, P.; Rousseau, F.; Theuns, J.; Van Broeckhoven, C. Genetic variability in the mitochondrial serine protease HTRA2 contributes to risk for Parkinson disease (2008), Hum. Mutat., 29, 832-840.
[Han 2008] Han, C.; Nam, M.K.; Park, H.J.; Seong, Y.M.; Kang, S.; Rhim, H. Tunicamycin-induced ER stress upregulates the expression of mitochondrial HtrA2 and promotes apoptosis through the cytosolic release of HtrA2 (2008), J. Microbiol. Biotechnol., 18, 1197-1202.
[Yun 2008] Yun, J.; Cao, J.H.; Dodson, M.W.; Clark, I.E.; Kapahi, P.; Chowdhury, R.B.; Guo, M. Loss-of-function analysis suggests that Omi/HtrA2 is not an essential component of the PINK1/PARKIN pathway in vivo (2008), J. Neurosci., 28, 14500-14510.
[Chao 2008] Chao, J.R.; Parganas, E.; Boyd, K.; Hong, C.Y.; Opferman, J.T.; Ihle, J.N. Hax1-mediated processing of HtrA2 by Parl allows survival of lymphocytes and neurons (2008), Nature, 452, 98-102.
[Ross 2008] Ross, O.A.; Soto, A.I.; Vilarino-Gueell, C.; Heckman, M.G.; Diehl, N.N.; Hulihan, M.M.; Aasly, J.O.; Sando, S.; Gibson, J.M.; Lynch, T.; Krygowska-Wajs, A.; Opala, G.; Barcikowska, M.; Czyzewski, K.; Uitti, R.J.; Wszolek, Z.K.; Farrer, M.J. Genetic variation of Omi/HtrA2 and Parkinsons disease (2008), Parkinsonism Relat. Disord., 14, 539-543.
[McCormick 2008] McCormick, A.L.; Roback, L.; Mocarski, E.S. HtrA2/Omi terminates cytomegalovirus infection and is controlled by the viral mitochondrial inhibitor of apoptosis (vMIA) (2008), PLoS Pathog., 4, e1000063.
[Krick 2008] Krick, S.; Shi, S.; Ju, W.; Faul, C.; Tsai, S.Y.; Mundel, P.; Boettinger, E.P. Mpv17l protects against mitochondrial oxidative stress and apoptosis by activation of Omi/HtrA2 protease (2008), Proc. Natl. Acad. Sci. USA, 105, 14106-14111.
[Balakrishnan 2009] Balakrishnan, M.P.; Cilenti, L.; Mashak, Z.; Popat, P.; Alnemri, E.S.; Zervos, A.S. THAP5 is a human cardiac-specific inhibitor of cell cycle that is cleaved by the proapoptotic Omi/HtrA2 protease during cell death (2009), Am. J. Physiol. Heart Circ. Physiol., 297, H643-H653.
[Park 2009] Park, H.M.; Kim, G.Y.; Nam, M.K.; Seong, G.H.; Han, C.; Chung, K.C.; Kang, S.; Rhim, H. The serine protease HtrA2/Omi cleaves Parkin and irreversibly inactivates its E3 ubiquitin ligase activity (2009), Biochem. Biophys. Res. Commun., 387, 537-542.
[Kieper 2010] Kieper, N.; Holmstroem, K.M.; Ciceri, D.; Fiesel, F.C.; Wolburg, H.; Ziviani, E.; Whitworth, A.J.; Martins, L.M.; Kahle, P.J.; Krueger, R. Modulation of mitochondrial function and morphology by interaction of Omi/HtrA2 with the mitochondrial fusion factor OPA1 (2010), Exp. Cell Res., 316, 1213-1224.
[Ding 2009] Ding, X.; Patel, M.; Shen, D.; Herzlich, A.A.; Cao, X.; Villasmil, R.; Klupsch, K.; Tuo, J.; Downward, J.; Chan, C.C. Enhanced HtrA2/Omi expression in oxidative injury to retinal pigment epithelial cells and murine models of neurodegeneration (2009), Invest. Ophthalmol. Vis. Sci., 50, 4957-4966.
[Wang 2009] Wang, C.Y.; Lin, Y.S.; Su, W.C.; Chen, C.L.; Lin, C.F. Glycogen synthase kinase-3 and Omi/HtrA2 induce annexin A2 cleavage followed by cell cycle inhibition and apoptosis (2009), Mol. Biol. Cell, 20, 4153-4161.
[Hartkamp 2010] Hartkamp, J.; Carpenter, B.; Roberts, S.G. The Wilms tumor suppressor protein WT1 is processed by the serine protease HtrA2/Omi (2010), Mol. Cell, 37, 159-171.
[Kawamoto 2010] Kawamoto, Y.; Ito, H.; Kobayashi, Y.; Suzuki, Y.; Akiguchi, I.; Fujimura, H.; Sakoda, S.; Kusaka, H.; Hirano, A.; Takahashi, R. HtrA2/Omi-immunoreactive intraneuronal inclusions in the anterior horn of patients with sporadic and SOD1 mutant amyotrophic lateral sclerosis (2010), Neuropathol. Appl. Neurobiol., 36, 331-344.
[Narkiewicz 2009] Narkiewicz, J.; Lapinska-Szumczyk, S.; Zurawa-Janicka, D.; Skorko-Glonek, J.; Emerich, J.; Lipinska, B. Expression of human HtrA1, HtrA2, HtrA3 and TGF-beta1 genes in primary endometrial cancer (2009), Oncol. Rep., 21, 1529-1537.
[Essafi 2010] Essafi, A.; Hastie, N.D. WT1 the oncogene: a tale of death and HtrA (2010), Mol. Cell, 37, 153-155.
[Liu 2010] Liu, Q.B.; Liu, L.L.; Lu, Y.M.; Tao, R.R.; Huang, J.Y.; Shioda, N.; Moriguchi, S.; Fukunaga, K.; Han, F.; Lou, Y.J. The induction of reactive oxygen species and loss of mitochondrial Omi/HtrA2 is associated with S-nitrosoglutathione-induced apoptosis in human endothelial cells (2010), Toxicol. Appl. Pharmacol., 244, 374-384.
[Park 2011] Park, D.W.; Nam, M.K.; Rhim, H. The serine protease HtrA2 cleaves UCH-L1 and inhibits its hydrolase activity: Implication in the UCH-L1-mediated cell death (2011), Biochem. Biophys. Res. Commun., 415, 24-29.
[Vande Walle 2010] Vande Walle, L.; Wirawan, E.; Lamkanfi, M.; Festjens, N.; Verspurten, J.; Saelens, X.; Vanden Berghe, T.; Vandenabeele, P. The mitochondrial serine protease HtrA2/Omi cleaves RIP1 during apoptosis of Ba/F3 cells induced by growth factor withdrawal (2010), Cell Res., 20, 421-433.
[Chien 2010] Chien, J. WT1 as a substrate of HtrA2: A potential pathway for therapeutic targeting by HtrA proteases (2010), Future Oncol., 6, 1233-1235.
[Sosna 2013] Sosna, J.; Voigt, S.; Mathieu, S.; Kabelitz, D.; Trad, A.; Janssen, O.; Meyer-Schwesinger, C.; Schuetze, S.; Adam, D. The proteases HtrA2/Omi and UCH-L1 regulate TNF-induced necroptosis (2013), Cell Commun. Signal., 11, 76.
[Luo 2012] Luo, F.; Wei, L.; Sun, C.; Chen, X.; Wang, T.; Li, Y.; Liu, Z.; Chen, Z.; Xu, P. HtrA2/Omi is involved in 6-OHDA-induced endoplasmic reticulum stress in SH-SY5Y cells (2012), J. Mol. Neurosci., 47, 120-127.
[Suwannaboon 2013] Suwannaboon, R.; Phiwsaiya, K.; Senapin, S.; Khunrae, P.; Rattanarojpong, T. The identification and expression of the full-length HtrA2 gene from Penaeus monodon (black tiger shrimp) (2013), Protein Expr. Purif., 92, 183-189.
[Winkler 2013] Winkler, J.; Rand, M.L.; Schmugge, M.; Speer, O. Omi/HtrA2 and XIAP are components of platelet apoptosis signalling (2013), Thromb. Haemost., 109, 532-539.
[Wysocka 2015b] Wysocka, M.; Wojtysiak, A.; Okonska, M.; Gruba, N.; Jarzab, M.; Wenta, T.; Lipinska, B.; Grzywa, R.; Sienczyk, M.; Rolka, K.; Lesner, A. Design and synthesis of new substrates of HtrA2 protease (2015), Anal. Biochem., 475, 44-52 .
[Jarzab 2016] Jarzab, M.; Wenta, T.; Zurawa-Janicka, D.; Polit, A.; Gieldon, A.J.; Wysocka, M.; Glaza, P.; Skorko-Glonek, J.; Ciarkowski, J.; Lesner, A.; Lipinska, B. Intra- and intersubunit changes accompanying thermal activation of the HtrA2(Omi) protease homotrimer (2016), Biochim. Biophys. Acta, 1864, 283-296 .
[Merski 2017] Merski, M.; Moreira, C.; Abreu, R.M.; Ramos, M.J.; Fernandes, P.A.; Martins, L.M.; Pereira, P.J.B.; Macedo-Ribeiro, S. Molecular motion regulates the activity of the mitochondrial serine protease HtrA2 (2017), Cell Death Dis., 8, e3119 .
[Hu 2019] Hu, Y.; Bi, Y.; Yao, D.; Wang, P.; Li, Y. Omi/HtrA2 protease associated cell apoptosis participates in blood-brain barrier dysfunction (2019), Front. Mol. Neurosci., 12, 48 .
[Glaza 2015] Glaza, P.; Osipiuk, J.; Wenta, T.; Zurawa-Janicka, D.; Jarzab, M.; Lesner, A.; Banecki, B.; Skorko-Glonek, J.; Joachimiak, A.; Lipinska, B. Structural and functional analysis of human HtrA3 protease and its subdomains (2015), PLoS ONE, 10, e0131142 .
[Rodrigue-Gervais 2018] Rodrigue-Gervais, I.G.; Doiron, K.; Champagne, C.; Mayes, L.; Leiva-Torres, G.A.; Vanie, P.; Douglas, T.; Vidal, S.M.; Alnemri, E.S.; Saleh, M. The mitochondrial protease HtrA2 restricts the NLRP3 and AIM2 inflammasomes (2018), Sci. Rep., 8, 8446 .
[Natu 2024] Natu, K.; Dutta, S.; Bose, K. cFLIP - An interacting partner and a novel substrate for pro-apoptotic serine protease HtrA2 (2024), Biochem. Biophys. Rep., 38, 101682.
[Parui 2022] Parui, A.L.; Singh, N.; Dutta, S.; Bose, K. Role of conserved regulatory loop residues in allosteric propagation of serine protease HtrA2 (2022), Biochem. Biophys. Res. Commun., 594, 63-68.
[Nam 2023] Nam, M.K.; Shin, H.A.; Yun, H.; Yoo, S.A.; Rhim, H. Delayed hair cycle in mnd2 mutant mice lacking HtrA2 serine protease activity (2023), Biochem. Biophys. Res. Commun., 641, 102-109.
[Chaganti 2019] Chaganti, L.K.; Dutta, S.; Kuppili, R.R.; Mandal, M.; Bose, K. Structural modeling and role of HAX-1 as a positive allosteric modulator of human serine protease HtrA2 (2019), Biochem. J., 476, 2965-2980.
[Kummari 2021] Kummari, R.; Dutta, S.; Patil, S.; Mudrale, S.P.; Bose, K. Elucidating the role of GRIM-19 as a substrate and allosteric activator of pro-apoptotic serine protease HtrA2 (2021), Biochem. J., 478, 1241-1259.
[Schmelter 2021] Schmelter, C.; Fomo, K.N.; Perumal, N.; Pfeiffer, N.; Grus, F.H. Regulation of the HTRA2 protease activity by an inhibitory antibody-derived peptide ligand and the influence on HTRA2-specific protein interaction networks in retinal tissues (2021), Biomedicines, 9, 1013.
[Hammer 2022] Hammer, L.; Levin-Salomon, V.; Yaeli-Slonim, N.; Weiss, M.; Dekel-Bird, N.P.; Olender, T.; Porat, Z.; Winograd-Katz, S.; Savidor, A.; Levin, Y.; Bialik, S.; Geiger, B.; Kimchi, A. A new function for the serine protease HtrA2 in controlling radiation-induced senescence in cancer cells (2022), Mol. Oncol., 16, 1365-1383.
[Singh 2022] Singh, S.; Datta, G.; Jain, S.; Thakur, V.; Arora, P.; Muneer, A.; Asad, M.; Ali, S.; Mohmmed, A. Dual role of an essential HtrA2/Omi protease in the human malaria parasite Maintenance of mitochondrial homeostasis and induction of apoptosis-like cell death under cellular stress (2022), PLoS Pathog., 18, e1010932.
[Chung 2020] Chung, H.J.; Jamal, M.A.H.M.; Hong, S.T. The function of bacterial HtrA is evolutionally conserved in mammalian HtrA2/Omi (2020), Sci. Rep., 10, 5284.